Automatic matches of the figure's words to Homo sapiens gene names (unchecked): MTOR

Caption: Phytochemicals modulate AD pathogenesis. Phytochemicals stimulate α-secretase activity or may hinder β-secretase activity that inhibits toxic oligomer production. Polyphenols and other compounds modify Aβ aggregates and convert them into nontoxic oligomers. Some phytochemicals inactivate mTOR and initiate the autophagy pathway. Polyphenols and other compounds prevent tau hyperphosphorylation and convert tau aggregates into nontoxic aggregates.
Paper: Potential Therapeutic Role of Phytochemicals to Mitigate Mitochondrial Dysfunctions in Alzheimer’s Disease. Md. Ataur Rahman, et al. Antioxidants (Basel). 2021 Jan;10(1):23. PMC7823298, F3
Pathway figure: Phytochemicals modulate AD pathogenesis
